# C1x-C2x:*-*:C1x+C1z-C1x+C2y; C1z-C2y:C4a-*:C1x+C1y+C1y-C2x+C1y+C1y
KEGG reaction class RC03239 (atom-type changes at the reaction centre, the different atoms and the matched atoms)

## Substrate-product pairs
12-Demethyl-11,12-dehydropaspaline / Paspaline B

## Reactions
Paspaline B + NADPH + H+ + Oxygen <=> 12-Demethyl-11,12-dehydropaspaline + NADP+ + H2O + Formate (R10356)

## Pathways
Indole diterpene alkaloid biosynthesis (rn00403)
Biosynthesis of secondary metabolites (rn01110)

## Orthologs
cytochrome P450 monooxygenase [EC:1.14.13.-] (K18388)
cytochrome P450 monooxygenase [EC:1.14.13.-] (K18392)
